Organism: Glaesserella parasuis serovar 5 (strain SH0165) (Haemophilus parasuis)

Sub-pathway: L-seryl-tRNA(Sec) from L-serine and tRNA(Sec)
Step 1 of 1: Serine--tRNA ligase, gene serS (HAPS_0659), UniProt B8F4Q5, EC 6.1.1.11
  tRNA(Ser) + L-serine + ATP = L-seryl-tRNA(Ser) + AMP + diphosphate + H(+) [RHEA:12292]
  tRNA(Sec) + L-serine + ATP = L-seryl-tRNA(Sec) + AMP + diphosphate + H(+) [RHEA:42580]
  Location: Cytoplasm
  Function: Catalyzes the attachment of serine to tRNA(Ser). Is also able to aminoacylate tRNA(Sec) with serine, to form the misacylated tRNA L-seryl-tRNA(Sec), which will be further converted into selenocysteinyl-tRNA(Sec).
  Evidence for the pathway: by sequence model

Sub-pathway: selenocysteinyl-tRNA(Sec) from L-seryl-tRNA(Sec) (bacterial route)
Step 1 of 1: L-seryl-tRNA(Sec) selenium transferase, gene selA (HAPS_1589), UniProt B8F738, EC 2.9.1.1
  L-seryl-tRNA(Sec) + selenophosphate + H(+) = L-selenocysteinyl-tRNA(Sec) + phosphate [RHEA:22728]
  Cofactors: pyridoxal 5'-phosphate
  Location: Cytoplasm
  Evidence for the pathway: by sequence model

Pathway: selenocysteinyl-tRNA(Sec) biosynthesis (aminoacyl-trna biosynthesis) in Glaesserella parasuis serovar 5 (strain SH0165) (Haemophilus parasuis).
